Organism: Pseudoalteromonas haloplanktis TAC125
Source: RegPrecise 3
Regulator type: Transcription factor
Regulation mode: repressor
Size: 3 genes in 1 operons
Method: comparative genomics reconstruction; positions are relative to the first gene's start codon

Regulated operons:
- nrdA-nrdB-yfaE. Sites: CCACACTATCTTGTGA at -172 (score 5.5); ACACCAGATATTGTGG at -141 (score 5.3). Genes: nrdA (PSHAa1418): Ribonucleotide reductase of class Ia (aerobic), alpha subunit (EC 1.17.4.1); nrdB (PSHAa1417): Ribonucleotide reductase of class Ia (aerobic), beta subunit (EC 1.17.4.1); yfaE (PSHAa1416): Ferredoxin.

Regulon: NrdR regulon
Biological process: Deoxyribonucleotide biosynthesis
Effector: Deoxyribonucleotides
Regulator family: NrdR
Regulator locus tag: PSHAa2375
Regulog: NrdR - Alteromonadales
